(9Z)-17-hydroxyoctadec-9-enoate 17-O-beta-D-glucoside (cpd38516) in ModelSEED biochemistry

formula C24H43O8, charge -1; SMILES CC(CCCCCC/C=C\CCCCCCCC(=O)[O-])O[C@@H]1O[C@H](CO)[C@@H](O)[C@H](O)[C@H]1O; InChIKey URYIEBAECVJCIQ-GBUXOBLISA-M

Synonyms: (9Z)-17-(beta-D-glucopyranosyloxy)octadec-9-enoate; 17-(beta-D-glucosyloxy)oleate; 17-hydroxyooleate 17-O-beta-D-glucoside

ChEBI 144057

Formed in:
- UDP-glucose + (9Z)-17-hydroxyoctadec-9-enoate <=> UDP + H+ + (9Z)-17-hydroxyoctadec-9-enoate 17-O-beta-D-glucoside (rxn54966)
Consumed in:
- UDP-glucose + (9Z)-17-hydroxyoctadec-9-enoate 17-O-beta-D-glucoside <=> UDP + H+ + (9Z)-17-hydroxyoctadec-9-enoate 17-O-sophoroside (rxn54968)